Enzyme: Hipk2
Species: Mus musculus
Database: iPTMnet
Note: the organism is that of the substrates

Substrates (phosphorylation sites) (2):
- Hipk2 (homeodomain interacting protein kinase 2): Y361 (UniProt); PMID 23485397
- Stat3 (signal transducer and activator of transcription 3): S727 (RLIMS-P); PMID 17064687
